Pathway figure: The first step of the pathway consists of the sulphate uptake through two specific permeases in co-transport with 3H+
Paper: Microbial Contribution to Wine Aroma and Its Intended Use for Wine Quality Improvement. Ignacio Belda, et al. Molecules. 2017 Feb;22(2):189. PMC6155689, Figure 4

Caption: The first step of the pathway consists of the sulphate uptake through two specific permeases in co-transport with 3H+. Then, sulphate is reduced to sulphide in several steps using the enzymes ATP sulphurylase and sulphite reductase. The sulphide afterwards combines with O-acetylserine to form cysteine or O-acetylhomoserine to form homocysteine, which then can be transformed to methionine. H2S derives from the S-2 ion, an intermediate in the reduction of sulphate or sulphite for the synthesis of these amino acids.
